AGPS: innate immunity interactions
Curated in InnateDB. Organism: Homo sapiens.

- ADRB2 interacts with AGPS (physical association). affinity chromatography technology, epithelial cell, embryonic kidney cell line, PMID 23798571